Pathway: L-tryptophan biosynthesis
Organism: Staphylococcus saprophyticus subsp. saprophyticus (strain ATCC 15305 / DSM 20229 / NCIMB 8711 / NCTC 7292 / S-41)

Class: Amino-acid biosynthesis

Sub-pathway: L-tryptophan from chorismate
Step 2 of 5: Anthranilate phosphoribosyltransferase, gene trpD (SSP1377), UniProt Q49XH5, EC 2.4.2.18
  N-(5-phospho-beta-D-ribosyl)anthranilate + diphosphate = 5-phospho-alpha-D-ribose 1-diphosphate + anthranilate [RHEA:11768]
  Cofactors: Mg(2+)
  Function: Catalyzes the transfer of the phosphoribosyl group of 5-phosphorylribose-1-pyrophosphate (PRPP) to anthranilate to yield N-(5'-phosphoribosyl)-anthranilate (PRA).
  Evidence for the pathway: by sequence model
Step 4 of 5: Indole-3-glycerol phosphate synthase, gene trpC (SSP1376), UniProt Q49XH6, EC 4.1.1.48
  1-(2-carboxyphenylamino)-1-deoxy-D-ribulose 5-phosphate + H(+) = (1S,2R)-1-C-(indol-3-yl)glycerol 3-phosphate + CO2 + H2O [RHEA:23476]
  Evidence for the pathway: by sequence model
Step 5 of 5: Tryptophan synthase alpha chain, gene trpA (SSP1373), UniProt Q49XH9, EC 4.2.1.20
  (1S,2R)-1-C-(indol-3-yl)glycerol 3-phosphate + L-serine = D-glyceraldehyde 3-phosphate + L-tryptophan + H2O [RHEA:10532]
  Function: The alpha subunit is responsible for the aldol cleavage of indoleglycerol phosphate to indole and glyceraldehyde 3-phosphate.
  Evidence for the pathway: by sequence model
Step 5 of 5: Tryptophan synthase beta chain, gene trpB (SSP1374), UniProt Q49XH8, EC 4.2.1.20
  (1S,2R)-1-C-(indol-3-yl)glycerol 3-phosphate + L-serine = D-glyceraldehyde 3-phosphate + L-tryptophan + H2O [RHEA:10532]
  Cofactors: pyridoxal 5'-phosphate
  Function: The beta subunit is responsible for the synthesis of L-tryptophan from indole and L-serine.
  Evidence for the pathway: by sequence model
